schlafen family member 13
KEGG ortholog K24459
Symbol: SLFN13
EC: 3.1.-.-

Functional classification
* KEGG Orthology (KO) > Brite Hierarchies > Protein families: genetic information processing > Transfer RNA biogenesis
* Transfer RNA biogenesis > Eukaryotic type > tRNA degradation factors > Other tRNA degradation factors

Genes in model organisms
* Homo sapiens (human): SLFN13
* Mus musculus (house mouse): Slfn9, Slfn10, Slfn8
* Rattus norvegicus (rat): Slfn9

References
* Yang JY et al. Structure of Schlafen13 reveals a new class of tRNA/rRNA- targeting RNase engaged in translational control. Nat Commun 9:1165 (2018) doi:10.1038/s41467-018-03544-x
